Actc1: innate immunity interactions
Curated in InnateDB. Organism: Mus musculus.

- Complex of 291 interactors (physical association; G3bp1 rna, Mug1 rna, Sepsecs rna, Kif24 rna, Rtn3 rna, Tmem210 rna, Bpifb5 rna, Bcas1 rna, Mamld1 rna, 4933411K16Rik rna, Mfge8 rna, Tead3 rna, Cope rna, P4htm rna, Dnttip1 rna, Rab11fip2 rna, Dnajc10 rna, Src rna, Fbxo28 rna, Fstl4 rna, Mrpl15 rna, Zc3h10 rna, Mob3b rna, Mt4 rna, Bdkrb1 rna, Hmox1 rna, 6030452D12Rik rna, Ubr3 rna, Ikbke rna, Ctnna1 rna, Dcaf7 rna, Kndc1 rna, Camk1g rna, Dcaf5 rna, Hira rna, Ranbp2 rna, Kpnb1 rna, Mink1 rna, BC025446 rna, 1700019G17Rik rna, Ddx17 rna, Taar9 rna, Pgf rna, Mapk8ip2 rna, Rps2 rna, Slc25a4 rna, Chid1 rna, Slc25a1 rna, Pycrl rna, Tmprss3 rna, Gm6460 rna, Draxin rna, Tnxb rna, Fus rna, Rangap1 rna, Stk17b rna, Gtpbp6 rna, Fgfr4 rna, Miox rna, 2310061C15Rik rna, Tnrc6c rna, Nlrc5 rna, Epn1 rna, Dlst rna, Neu1 rna, Asb13 rna, Rere rna, Luc7l2 rna, Srsf1 rna, Ccnc rna, Ebf4 rna, Chd4 rna, Mknk2 rna, Hadh rna, Scarf2 rna, 2310036O22Rik rna, Acsf2 rna, Cxcr4 rna, Ddi2 rna, Mtch2 rna, Zfp692 rna, Ifngr2 rna, March6 rna, Rundc3a rna, Snhg3 rna, Kpna2 rna, Sox15 rna, BC005537 rna, Hdac10 rna, Pcsk7 rna, Npm3 rna, Pfkl rna, Gabarap rna, Serpina10 rna, Ddx51 rna, Sdk2 rna, Csnk1g2 rna, Pi4ka rna, Rnf115 rna, Sumo3 rna, Gnpat rna, Masp2 rna, Tbrg4 rna, Vamp2 rna, Sdf2l1 rna, Alg9 rna, Cth rna, Parvg rna, Tssk5 rna, Sh3rf1 rna, Zranb2 rna, Sec24c rna, Recql5 rna, Psmd6 rna, Parl rna, Rsl24d1 rna, Rnf5 rna, Mdn1 rna, Rab4b rna, Rexo1 rna, Thumpd3 rna, Atp13a2 rna, Pou2af1 rna, Timm23 rna, Chd3 rna, Tmbim6 rna, Ifrd2 rna, Srsf5 rna, Gnas rna, Smg5 rna, Hnrnpab rna, Mal rna, Pex19 rna, Srpr rna, Rnf4 rna, Olfr1163 rna, Traf2 rna, Bap1 rna, Aspa rna, Shisa5 rna, Acaca rna, Ddx50 rna, Olfr684 rna, Rbx1 rna, Coq6 rna, Dtnb rna, Eif4g1 rna, Morc2a rna, Opn5 rna, Anapc2 rna, Lrrc33 rna, Rabggtb rna, Pdia6 rna, Tcf3 rna, Glt8d1 rna, Wdr61 rna, Inhbb rna, Adnp2 rna, Ilf3 rna, Ubp1 rna, Ranbp3 rna, R3hdm1 rna, Mcm7 rna, Xrn2 rna, Hiat1 rna, Mcm4 rna, Pa2g4 rna, P2rx4 rna, Dand5 rna, Slc29a1 rna, Elovl1 rna, Ccna2 rna, Rbm38 rna, Dtymk rna, Appbp2 rna, ORF61 rna, Mef2d rna, Mkrn1 rna, Tkt rna, Ddx49 rna, Dgkz rna, Amy1 rna, Nat10 rna, Ankzf1 rna, Cabin1 rna, Ptp4a2 rna, Lactb2 rna, Pml rna, Imp3 rna, Polr2d rna, Bst2 rna, Emd rna, 2010204K13Rik rna, D4Wsu53e rna, Lrrc71 rna, Rcl1 rna, Arhgap23 rna, Ahcy rna, Bhlhe40 rna, Cyb5r1 rna, Bag3 rna, Ivns1abp rna, Lphn1 rna, Ak2 rna, Spcs3 rna, Tug1 rna, Nedd8 rna, B4galt1 rna, Pitpnm2 rna, 2410001C21Rik rna, Actc1 rna, Rasal1 rna, Rnf123 rna, TDPOZ1 rna, 1300001I01Rik rna, Xrcc6bp1 rna, Rer1 rna, Cyb5b rna, Pcnp rna, Stmn1 rna, Nup62 rna, Gna11 rna, Ncapd2 rna, Dpp7 rna, Vipas39 rna, Arfgap1 rna, Cd72 rna, Mll2 rna, Klhdc2 rna, Mll3 rna, Rmnd1 rna, 2810008D09Rik rna, Wdr77 rna, Slc35c2 rna, Tlk2 rna, Pdcd6 rna, Irf3 rna, Rgl2 rna, Rrnad1 rna, Clk1 rna, BC005624 rna, Zcchc17 rna, Fermt3 rna, Dync1li1 rna, Ing4 rna, Ace rna, Mettl22 rna, Tef rna, Dnaja3 rna, Pafah1b3 rna, Pdcd11 rna, Atp2a1 rna, Sall1 rna, Ctsa rna, Atg4d rna, Rbm6 rna, Slc25a12 rna, Psmb7 rna, Dctn2 rna, Ino80 rna, Chtop rna, Fbxl3 rna, Bmi1 rna, Csnk1d rna, Arl1 rna, Clcn4-2 rna, Tuba3a rna, Oxct1 rna, Trim25 rna, Tbc1d23 rna, Pnp rna, Mbtd1 rna, Trim11 rna, Akt3 rna, Kif1c rna, Prpsap1 rna, Smap2 rna, Larp1 rna, Olfr456 rna, Supt4h1 rna, Spata2 rna, Uhrf1bp1l rna, Sae1 rna). rna immunoprecipitation, B cell, spleen, PMID 23553835